Left side:
- octadecanoyl-AMP [octadecanoyl-AMP(1−)]: CHEBI:142984; formula C28H47N5O8P, charge -1; SMILES CCCCCCCCCCCCCCCCCC(=O)OP(=O)([O-])OC[C@H]1O[C@@H](n2cnc3c(N)ncnc32)[C@H](O)[C@@H]1O
- holo-[(hydroxy)phthioceranic acid synthase]: GENERIC:15305; reactive part O-(pantetheine-4'-phosphoryl)-L-serine residue (CHEBI:64479)
Right side:
- octadecanoyl-[(hydroxy)phthioceranic acid synthase]: GENERIC:15306; reactive part O-(S-octadecanoylpantetheine-4'-phosphoryl)-L-serine residue (CHEBI:78495)
- AMP [adenosine 5'-monophosphate(2−)]: CHEBI:456215; formula C10H12N5O7P, charge -2; SMILES Nc1ncnc2c1ncn2[C@@H]1O[C@H](COP(=O)([O-])[O-])[C@@H](O)[C@H]1O
- H(+) [hydron]: CHEBI:15378; formula H, charge 1; SMILES [H+]
Reaction SMILES (left to right): CCCCCCCCCCCCCCCCCC(=O)OP(=O)([O-])OC[C@H]1O[C@@H](N2/C=N\C3=C2N=CN=C3N)[C@H](O)[C@@H]1O.*N[C@@H](COP(=O)([O-])OCC(C)(C)[C@@H](O)C(=O)NCCC(=O)NCCS)C(*)=O>>*N[C@@H](COP(=O)([O-])OCC(C)(C)[C@@H](O)C(=O)NCCC(=O)NCCSC(=O)CCCCCCCCCCCCCCCCC)C(*)=O.NC1=NC=NC2=C1N=CN2[C@@H]1O[C@H](COP(=O)([O-])[O-])[C@@H](O)[C@H]1O.[H+]
Status: approved, chemically balanced.

Literature: PMID:17389997, PMID:17768256

These participants make up RHEA:59212: octadecanoyl-AMP + holo-[(hydroxy)phthioceranic acid synthase] = octadecanoyl-[(hydroxy)phthioceranic acid synthase] + AMP + H(+)
Cross-references: MetaCyc RXN-18543; KEGG R12394
